Organism: Homo sapiens
Source: TCDB, family

Members (5):
- ADCY8, GUCY2C, GUCY2D, NPR1, NPR2

Category: Guanylate Cyclase (GC)